# Succinate dehydrogenase

Organism: not recorded

## Reactions catalysed
Succinic acid + Coenzyme Q10 + FAD <=> Fumaric acid + QH2 + FADH

## Subunits
Aldose 1-epimerase (Solyc02g087800.2, UniProt K4BBT6). Converts alpha-aldose to the beta-anomer.
Aldose 1-epimerase (Solyc02g087800.2, UniProt K4BBT6). Converts alpha-aldose to the beta-anomer.
Aldose 1-epimerase (Solyc02g087800.2, UniProt K4BBT6). Converts alpha-aldose to the beta-anomer.
Aldose 1-epimerase (Solyc02g087800.2, UniProt K4BBT6). Converts alpha-aldose to the beta-anomer.